(S)-allantoin degradation in Bacillus licheniformis (strain ATCC 14580 / DSM 13 / JCM 2505 / CCUG 7422 / NBRC 12200 / NCIMB 9375 / NCTC 10341 / NRRL NRS-1264 / Gibson 46)

Class: Nitrogen metabolism

Sub-pathway: allantoate from (S)-allantoin
Step 1 of 1: Allantoinase, gene allB (BLi01126), UniProt Q65LN0, EC 3.5.2.5
  (S)-allantoin + H2O = allantoate + H(+) [RHEA:17029]
  Cofactors: Zn(2+)
  Function: Catalyzes the conversion of allantoin (5-ureidohydantoin) to allantoic acid by hydrolytic cleavage of the five-member hydantoin ring.
  Evidence for the pathway: by sequence model
